MNXR129678: L-iditol 2-dehydrogenase

Reaction: NADH (MNXM10) + 6-Fluoro-D-fructose (MNXM166633) = 6-Fluoro-D-sorbitol (MNXM164372) + NAD(+) (MNXM8)
Not balanced or not checked.
EC numbers: 1.1.1.14 (L-iditol 2-dehydrogenase)

The same reaction in each source database:
- SABIO-RK 10392: NAD+ + 6-Fluoro-D-sorbitol = NADH + H+ + 6-Fluoro-D-fructose
